Three-mammalian nicotinamide adenine dinucleotide (NAD+) biosynthesis pathways
Visfatin: A Possible Role in Cardiovasculo-Metabolic Disorders. Ali Dakroub, et al. Cells. 2020 Nov;9(11):2444. PMC7696687, F1

The three-mammalian nicotinamide adenine dinucleotide (NAD+) biosynthesis pathways. De novo synthesis and the Preiss–Handler pathway start from nutritionally-derived tryptophan (essential amino acid) and nicotinic acid (NA), respectively. Both will eventually yield nicotinic acid mononucleotide (NAMN), which will be converted to nicotinic acid adenine dinucleotide (NAAD) via nicotinamide mononucleotide adenylyltransferases (NMNATs). NAAD conversion to NAD+ is catalyzed by nicotinamide adenine dinucleotide synthetase (NADS). Nicotinamide (NAM) constitute an important precursor for NAD+ inside the cell via the salvage (rescue) pathway. NAM is the product of several NAD+ dependent enzymes: sirtuins (SIRTs), poly (ADP-ribose) polymerases (PARPs), mono (ADP-ribose) transferases (MARTs), cluster of differentiation 38 (CD38) and CD157. NAM will be converted to nicotinamide mononucleotide (NMN) in the rate determining step of the salvage pathway via nicotinamide phosphoribosyltransferase (NAMPT) or visfatin. NAD+ may be regenerated from NMN via nicotinamide mononucleotide adenylyltransferase (NMNAT).

Possible Homo sapiens genes, matched automatically to the figure's text: CD38, NMNAT1, NMNAT3, NMNAT2
Possible Mus musculus genes, matched automatically to the figure's text: Cd38, Nmnat1, Nmnat3, Nmnat2
